Automatic matches of the figure's words to Homo sapiens gene names (unchecked): AKT1, EGFR, SRC, GC

Caption: GCRSZXD- Chinese herb - active ingredient - hub gene - signaling pathway – disease network. Pale green elliptic nodes represent GCRSZXD, blue circular nodes represent Chinese herbs, pink elliptic nodes represent key active ingredients, orange triangle nodes represent hub genes, orange arrow nodes represent signaling pathways, and purple elliptic nodes represent LC. Abbreviations: GCRSZXD, Gancao Renshen Zhixue Decoction; SQ, Sanqi; RS, Renshen; GC, Gancao; DH, Dahuang; BJ, Baiji; LC, liver cirrhosis
Paper: Integrated analyses to explore the mechanism of Gancao Renshen Zhixue Decoction in treating liver cirrhosis. Junwei Pan, et al. Sci Rep. 2025;15(NA). PMC12222815, F7
Pathway figure: GCRSZXD- Chinese herb - active ingredient - hub gene - signaling pathway – disease network
